Candidate Homo sapiens genes, from OCR of the figure and alias matching: COMP, SAMD9L, COMA

Caption: The schematic model for the regulation of the transcription of the srf operon network involved in two extracellular signaling peptide-mediated quorum sensing in B. subtilis. The srf operon was composed of four genes encoding surfactin synthetase with comS embedded between gene srfAA and srfAB. Both ComX and CSF activate the transcription of the srf operon by stimulating the activity of transcription factor ComA through phosphorylation (ComA-P) via two separate pathways, one of which requires the ComX peptide to be processed outside by ComQ. Another pathway is mediated by CSF, which is encoded by phrC and is initially imported as inactive-form CSF (inact). The active-form CSF (act), which interacts with two intracellular targets, is generated through processing by the Spo0K gene. At low concentrations, CSF inhibits the activity of an aspartyl-phosphate phosphatase, RapC, and is speculated to inhibit the kinase activity of ComP at high concentrations
Paper: Construction and development of an auto-regulatory gene expression system in Bacillus subtilis. Chengran Guan, et al. Microb Cell Fact. 2015;14:150. PMC4578258, F1
Pathway figure: The schematic model for the regulation of the transcription of the srf operon network involved in two extracellular signaling peptide-mediated quorum sensing in B
